Ligand: daf-7
Organism: Caenorhabditis elegans
Protein name: Dauer larva development regulatory growth factor daf-7

Receptors in cell-cell communication lists:
1. daf-1 (Cell surface receptor daf-1): listed by Armingol 2022; TGF-B signaling; secreted; GDF11 to TGF-B-R; literature supported
2. daf-2 (Insulin-like receptor): listed by Armingol 2022; Lipid homeostasis; secreted; GDF11 (inhibits insulin activity in daf-2) to IGFR; putative based on literature
3. daf-4 (Cell surface receptor daf-4): listed by Armingol 2022; TGF-B signaling; secreted; BMP to TGF-B-R; literature supported
4. sma-6 (Serine/threonine-protein kinase receptor sma-6): listed by Armingol 2022; TGF-B signaling; secreted; GDF11 to BMPRIB; putative based on literature